Organism: Helicobacter pylori (strain HPAG1)

Sub-pathway: pyridoxine 5'-phosphate from D-erythrose 4-phosphate
Step 4 of 5: 4-hydroxythreonine-4-phosphate dehydrogenase, gene pdxA (HPAG1_1531), UniProt Q1CR24, EC 1.1.1.262
  4-(phosphooxy)-L-threonine + NAD(+) = 3-amino-2-oxopropyl phosphate + CO2 + NADH [RHEA:32275]
  Cofactors: Zn(2+), Mg(2+), Co(2+)
  Location: Cytoplasm
  Evidence for the pathway: by sequence model
Step 5 of 5: Pyridoxine 5'-phosphate synthase, gene pdxJ (HPAG1_1530), UniProt Q1CR25, EC 2.6.99.2
  3-amino-2-oxopropyl phosphate + 1-deoxy-D-xylulose 5-phosphate = pyridoxine 5'-phosphate + phosphate + 2 H2O + H(+) [RHEA:15265]
  Location: Cytoplasm
  Function: Catalyzes the complicated ring closure reaction between the two acyclic compounds 1-deoxy-D-xylulose-5-phosphate (DXP) and 3-amino-2-oxopropyl phosphate (1-amino-acetone-3-phosphate or AAP) to form pyridoxine 5'-phosphate (PNP) and inorganic phosphate.
  Evidence for the pathway: by sequence model

Pathway: pyridoxine 5'-phosphate biosynthesis (cofactor biosynthesis) in Helicobacter pylori (strain HPAG1).
